# ARAF (A-Raf proto-oncogene, serine/threonine kinase)

Organism: Homo sapiens
Source: PhosphoSitePlus regulatory sites

Modified sites with a known effect (11):
- S214 phosphorylation: LQRIRSTsTPNVHMV | function: enzymatic activity, induced | PMID 18662992
- S257 phosphorylation: SDGTPRGsPSPASVS | function: enzymatic activity, induced | PMID 18662992
- S262 phosphorylation: RGSPSPAsVSSGRKS | function: enzymatic activity, induced | PMID 18662992
- S264 phosphorylation: SPSPASVsSGRKSPH | function: enzymatic activity, induced | PMID 18662992
- Y301 phosphorylation: LGYRDSGyYWEVPPS | function: activity, induced | PMID 9020159
- Y302 phosphorylation: GYRDSGYyWEVPPSE | function: activity, induced | PMID 9020159
- S432 phosphorylation: IIHRDLKsNNIFLHE | domain PK_Tyr_Ser-Thr | function: enzymatic activity, induced | PMID 18662992
- T442 phosphorylation: IFLHEGLtVKIGDFG | domain PK_Tyr_Ser-Thr | function: enzymatic activity, induced | PMID 18662992
- T452 phosphorylation: IGDFGLAtVKTRWSG | domain PK_Tyr_Ser-Thr | function: enzymatic activity, induced | PMID 18662992
- T455 phosphorylation: FGLATVKtRWSGAQP | domain PK_Tyr_Ser-Thr | function: enzymatic activity, induced | PMID 18662992
- S582 phosphorylation: PKIERSAsEPSLHRT | function: enzymatic activity, induced | PMID 18662992

Protein type: EC 2.7.11.1; KINASE; Kinase, protein; Oncoprotein; Protein kinase, Ser/Thr (non-receptor); Protein kinase, TKL
UniProt: P10398
